M_PPM_keto_mycolate__1_cyclopropanated_rings (cpd16250) in ModelSEED biochemistry

formula C97H188O16P2, charge -3, mass 1670.0

Synonyms: M_PPM_keto_mycolate_1_cyclopropanated_rings

Formed in:
- keto mycolate (1 cyclopropanated rings) + M_Polyprenyl_mannose <=> M_PPM_keto_mycolate__1_cyclopropanated_rings (rxn11362)
Consumed in:
- Trehalose 6-phosphate + M_PPM_keto_mycolate__1_cyclopropanated_rings <=> M_Polyprenyl_mannose + M_trehalose_keto_mycolate_phosphate_1_cyclopropanated_rings (rxn11367)